BirA regulon
Eubacterium rectale ATCC 33656, RegPrecise 3

Biological process: Biotin biosynthesis
Effector: Biotin
Regulator family: BirA
Regulator locus tag: EUBREC_0058
Regulog: BirA - Clostridia-3
Regulator type: Transcription factor
Regulation mode: repressor
Size: 2 genes in 2 operons
Method: comparative genomics reconstruction; positions are relative to the first gene's start codon

Regulated operons:
- bioY. Site: TTGTAAAC-(16)-GTTGACAA at -104 (score 8.9). Genes: bioY (EUBREC_3289): Substrate-specific component BioY of biotin ECF transporter.
- bioB. Site: TTGTTAAC-(16)-GTTGACAA at -70 (score 9). Genes: bioB (EUBREC_0920): Biotin synthase (EC 2.8.1.6).
